Compound: Protoporphyrinogen IX
KEGG compound C01079

## Properties
- Formula: C34H40N4O4
- Exact mass: 568.3050
- Mol weight: 568.70

## Reactions
- Coproporphyrinogen III + Oxygen <=> Protoporphyrinogen IX + 2 CO2 + 2 H2O (R03220, EC 1.3.3.3)
- Protoporphyrinogen IX + 3 Oxygen <=> Protoporphyrin + 3 Hydrogen peroxide (R03222, EC 1.3.3.4)
- Coproporphyrinogen III + 2 S-Adenosyl-L-methionine <=> Protoporphyrinogen IX + 2 CO2 + 2 L-Methionine + 2 5'-Deoxyadenosine (R06895, EC 1.3.98.3)
- Protoporphyrinogen IX + 3 Quinone <=> Protoporphyrin + 3 Hydroquinone (R09489, EC 1.3.5.3)
- Protoporphyrinogen IX + 3 Acceptor <=> Protoporphyrin + 3 Reduced acceptor (R12605, EC 1.3.99.-)

## Pathways
- Porphyrin metabolism (map00860)
- Metabolic pathways (map01100)
- Biosynthesis of secondary metabolites (map01110)
- Biosynthesis of cofactors (map01240)

## Modules
- Heme biosynthesis, plants and bacteria, glutamate => heme (M00121)
- Heme biosynthesis, animals and fungi, glycine => heme (M00868)

## Cross-references
- CAS: 7412-77-3
- PubChem: 4317
- ChEBI: 15435
- KNApSAcK: C00007371
- J-GLOBAL: J1.944.003F
